A biosynthetic gene cluster
Organism: Streptomyces sp. CB00271 (NCBI taxon 2750025)
Biosynthetic class: PKS, Type II aromatic (cyclases HYC88_19775, HYC88_19770, HYC88_19765)
Locus: CP061072, positions 4545952-4618482. Evidence linking the locus to the compound: Correlation of genomic and metabolomic data [doi:10.1002/bit.27732]; Knock-out studies [doi:10.1002/bit.27732]
Annotation: completeness unknown, quality questionable.

References: doi:10.1002/bit.27732

This cluster makes β-rubromycin, β-rubromycin acid (nonenzymatic product of β-RUB) (MIBiG BGC0003245).

Compounds
β-rubromycin: C27H20O12, 536.0955 Da; SMILES COC(C=C1OC)=C(C(C(C2=C3C[C@@]4(O2)OC5=C(CC4)C=C6C=C(OC(C6=C5O)=O)C(OC)=O)=O)=C1C3=O)O; bioactivity: Cytotoxicity; structure evidence: NMR [doi:10.1002/bit.27732]; Mass spectrometry [doi:10.1002/bit.27732]; database ids pubchem:5464074
β-rubromycin acid (nonenzymatic product of β-RUB): C26H18O12, 522.0798 Da; SMILES COC1C2C(C3C[C@@]4(OC5C(O)=C6C(=O)OC(C(O)=O)=CC6=CC=5CC4)OC=3C(=O)C=2C(O)=C(OC)C=1)=O; bioactivity: Cytotoxicity; structure evidence: NMR [doi:10.1002/bit.27732]; Mass spectrometry [doi:10.1002/bit.27732]